Text mining of the figure suggests these Homo sapiens genes: MIR107, MAPT, FZD3, FZD9, FZD5, RNU6-664P, WNT1, WNT2, WNT2B, WNT3, WNT3A, WNT4, WNT6, WNT7A, WNT7B, WNT8A, WNT8B, WNT9A, WNT9B, WNT10A, WNT10B, WNT11, WNT16, WNT5A, WNT5B, APP, SUCLA2, MIR132, PIK3CA, PIK3CB, PIK3CD, PIK3CG, PIK3R3, PIK3R4, PIK3R5, PIK3R6, PIK3R1, PIK3R2, AKT1, AKT2, AKT3

Caption: Regulatory network orchestrated by SOX21-AS1 in Alzheimer's disease pathogenesis. SOX21-AS1 decreases the levels of miR-107 and miR-132 after sponging with them and influences the inactivation of the PI3K/AKT pathway and Wnt signaling pathway, affecting neuronal viability, apoptosis, and oxidative stress. The potential therapeutic significance of silencing SOX21-AS1 is highlighted as a strategy for mitigating neurodegenerative damage in Alzheimer's disease.
Paper: SRY-box transcription factor 21 antisense divergent transcript 1: Regulatory roles and clinical significance in neoplastic conditions and Alzheimer's Disease. Ling Lei, et al. J Cancer. 2023;14(17). PMC10622988, F5
Pathway figure: Regulatory network orchestrated by SOX21-AS1 in Alzheimer's disease pathogenesis
